Relations of Homo sapiens IMP3 in Comparative Toxicogenomics Database, through Pathway Commons
Gene-to-gene relations here were derived automatically, often by joining two papers through a shared chemical. They need not mean that one gene acts on the other.

IMP3 is affected by 17beta-estradiol [PMID 22574217]; CD437 [PMID 12958071]; CGP 52608 [PMID 28238834]; Delta(9)-tetrahydrocannabinol [PMID 32103029]; Lactic Acid [PMID 30851411]; N(alpha)-methyl-L-tryptophan [PMID 31054353]; Silver [PMID 26014281]; atrazine [PMID 22378314]; bisphenol A [PMID 25047013, 25181051, 30816183, 32528016, 33221593]; cadmium atom [PMID 24376830]; chloropicrin [PMID 26352163]; cisplatin [PMID 27392435]; copper(II) sulfate [PMID 19549813]; cyclosporin A [PMID 20106945, 25562108]; doxorubicin [PMID 29803840]; ethyl methanesulfonate [PMID 23649840]; formaldehyde [PMID 20655997, 23649840]; ivermectin [PMID 32959892]; leflunomide [PMID 28988120]; methyl methanesulfonate [PMID 23649840]; quercetin [PMID 21632981]; ribonucleotide; sodium arsenite [PMID 34032870]; sunitinib [PMID 31533062]; urethane [PMID 28818685].
IMP3 is affected by valproic acid [PMID 23179753].
IMP3 is in a complex with RORA.